Compound: L-1-Pyrroline-3-hydroxy-5-carboxylate
KEGG compound C04281
Also called: 3-Hydroxy-L-1-pyrroline-5-carboxylate; (3R,5S)-1-Pyrroline-3-hydroxy-5-carboxylate; (3R,5S)-3-Hydroxy-1-pyrroline-5-carboxylate

## Properties
Formula: C5H7NO3
Exact mass: 129.0426
Mol weight: 129.11

## Reactions
Hydroxyproline + NAD+ <=> L-1-Pyrroline-3-hydroxy-5-carboxylate + NADH + H+ (R03291, EC 1.5.1.2)
Hydroxyproline + NADP+ <=> L-1-Pyrroline-3-hydroxy-5-carboxylate + NADPH + H+ (R03293, EC 1.5.1.2)
Hydroxyproline + Quinone <=> L-1-Pyrroline-3-hydroxy-5-carboxylate + Hydroquinone (R03295, EC 1.5.5.3)
L-1-Pyrroline-3-hydroxy-5-carboxylate + H2O <=> L-4-Hydroxyglutamate semialdehyde (R04443)
L-1-Pyrroline-3-hydroxy-5-carboxylate + NAD+ + 2 H2O <=> L-erythro-4-Hydroxyglutamate + NADH + H+ (R04444, EC 1.2.1.88)
L-1-Pyrroline-3-hydroxy-5-carboxylate + NADP+ + 2 H2O <=> L-erythro-4-Hydroxyglutamate + NADPH + H+ (R04445, EC 1.2.1.88)

## Pathways
Arginine and proline metabolism (map00330)
Metabolic pathways (map01100)

## Cross-references
PubChem: 6943
ChEBI: 27391 6151
NIKKAJI: J2.749.619I
